Regulon: ExuR regulon
Species: Clostridium acetobutylicum ATCC 824
Database: RegPrecise 3
Biological process: Galacturonate utilization
Effector: Galacturonate
Regulator family: LacI
Regulator locus tag: CAC0693
Regulog: ExuR - Clostridia-1
Regulator type: Transcription factor
Regulation mode: repressor
Size: 14 genes in 7 operons
Method: comparative genomics reconstruction; positions are relative to the first gene's start codon

Regulated operons:
- uxaB-uxaA. Sites: AAATGTTCACGTGTTCAAAA at -130 (score 5.4); TTTTGAACACGTGAACGTAA at -42 (score 5.2). Genes: uxaB (CAC0695): Altronate oxidoreductase (EC 1.1.1.58); uxaA (CAC0696): Altronate hydrolase (EC 4.2.1.7).
- uxaC-exuR-uxaT. Site: AGTTGTTCACGTTCACAAAA at -121 (score 5.7). Genes: uxaC (CAC0692): Uronate isomerase (EC 5.3.1.12); exuR (CAC0693): Hexuronate utilization transcriptional repressor ExuR, LacI family; uxaT (CAC0694): Galacturonate transporter UxaT.
- pell. Site: AAATGTTAACGTTAACATAA at -46 (score 6.1). Genes: pell (CAP0056): Pectate lyase, secreted, polysaccharide lyase family.
- mcp. Sites: TTTTGTTAACGTTATCTGTA at -51 (score 5.3); ATCTGTATACGATAACAATT at -38 (score 4.5). Genes: mcp (CAC2774): Methyl-accepting chemotaxis protein with HAMP domain.
- pelA. Sites: TAATGTAATTGTTAACGTTA at -106 (score 4.5); AATTGTTAACGTTAAACAAA at -100 (score 5.4); TATGTTTATCGTAAACAAAA at -42 (score 4.6). Genes: pelA (CAC0804): Exopolygalacturonate lyase.
- pelL. Site: GTTTGTTAACGATAACAATA at -167 (score 5.7). Genes: pelL (CAC0812): Pectate transeliminase, secreted.
- rhiN-PF01522-rhiT-PF02589-pgl. Sites: CTTTGTTAACGTTAACGTAA at -195 (score 5.7); TATTGATAACGTGAACACTA at -72 (score 5.7). Genes: rhiN (CAC0359): Rhamnogalacturonides degradation protein RhiN; PF01522 (CAC0358): Polysaccharide deacetylase; rhiT (CAC0357): Putative rhamnogalacturonide transporter; PF02589 (CAC0356): Domain of unknown function DUF162; pgl (CAC0355): Polygalacturonase (EC 3.2.1.15).
